Curated chemical-gene interactions, Comparative Toxicogenomics Database
Organism: Rattus norvegicus

Interactions in context:
- the compound inhibits the reaction [Chlorpyrifos results in increased expression of BAX protein] (PMID 34678318)
- the compound inhibits the reaction [Chlorpyrifos results in decreased expression of BCL2 protein] (PMID 34678318)
- the compound inhibits the reaction [Chlorpyrifos results in decreased activity of CAT protein] (PMID 34678318)
- the compound inhibits the reaction [Epirubicin results in decreased activity of CAT protein] (PMID 36822302)
- the compound inhibits the reaction [Chlorpyrifos results in decreased expression of FSHB protein] (PMID 34678318)
- the compound inhibits the reaction [Epirubicin results in decreased expression of FSHB protein] (PMID 36822302)
- the compound inhibits the reaction [Chlorpyrifos results in decreased activity of G6PD protein] (PMID 34678318)
- the compound inhibits the reaction [Chlorpyrifos results in decreased expression of LHB protein] (PMID 34678318)
- the compound inhibits the reaction [Chlorpyrifos results in increased expression of MPO protein] (PMID 34678318)
- the compound inhibits the reaction [Epirubicin results in increased activity of MPO protein] (PMID 36822302)
- the compound inhibits the reaction [Chlorpyrifos results in increased expression of PRL protein] (PMID 34678318)
- the compound inhibits the reaction [Epirubicin results in increased expression of PRL protein] (PMID 36822302)
- the compound inhibits the reaction [Chlorpyrifos results in increased expression of TNF protein] (PMID 34678318)
- the compound inhibits the reaction [Epirubicin results in decreased expression of TSHB protein] (PMID 36822302)
- the compound inhibits the reaction [Chlorpyrifos results in increased activity of XDH protein] (PMID 34678318)
- the compound inhibits the reaction [Epirubicin results in increased activity of XDH protein] (PMID 36822302)

Effects on cell and tissue processes:
- the compound inhibits the reaction [Chlorpyrifos results in decreased acid phosphatase activity], in Testis (PMID 34678318)
- the compound inhibits the reaction [Chlorpyrifos results in decreased alkaline phosphatase activity], in Testis (PMID 34678318)
- [acetosulfame affects amine metabolic process] which results in decreased abundance of the compound, in Plasma (PMID 35588986)
- the compound inhibits the reaction [APP protein results in increased cell death], in Hippocampus, Neurons, Cells, Cultured (PMID 10419516)
- the compound inhibits the reaction [Hydrogen Peroxide results in increased cell death], in Hippocampus, Neurons, Cells, Cultured (PMID 10419516)
- the compound inhibits the reaction [Chlorpyrifos results in decreased cellular metabolic process], in Epididymis, Spermatozoa (PMID 34678318)
- the compound inhibits the reaction [[Epirubicin affects estrogen metabolic process] which results in decreased abundance of Estradiol], in Serum (PMID 36822302)
- [paclobutrazol affects fatty acid metabolic process] which results in decreased abundance of the compound, in Serum (PMID 35298131)
- the compound inhibits the reaction [Chlorpyrifos results in decreased flagellated sperm motility], in Epididymis, Spermatozoa (PMID 34678318)
- the compound inhibits the reaction [[Chlorpyrifos affects glutathione metabolic process] which results in decreased abundance of Glutathione], in Testis (PMID 34678318)
- the compound inhibits the reaction [[Chlorpyrifos affects glutathione metabolic process] which results in decreased abundance of Glutathione], in Hypothalamus (PMID 34678318)
- the compound inhibits the reaction [[Chlorpyrifos affects glutathione metabolic process] which results in decreased abundance of Glutathione], in Epididymis (PMID 34678318)
- the compound inhibits the reaction [[Epirubicin affects glutathione metabolic process] which results in decreased abundance of Glutathione], in Hypothalamus (PMID 36822302)
- the compound inhibits the reaction [[Epirubicin affects glutathione metabolic process] which results in decreased abundance of Glutathione], in Ovary (PMID 36822302)
- the compound inhibits the reaction [[Epirubicin affects glutathione metabolic process] which results in decreased abundance of Glutathione], in Uterus (PMID 36822302)
- the compound inhibits the reaction [Chlorpyrifos results in decreased glutathione peroxidase activity], in Testis (PMID 34678318)
- the compound inhibits the reaction [Chlorpyrifos results in decreased glutathione peroxidase activity], in Hypothalamus (PMID 34678318)
- the compound inhibits the reaction [Chlorpyrifos results in decreased glutathione peroxidase activity], in Epididymis (PMID 34678318)
- the compound inhibits the reaction [Epirubicin results in decreased glutathione peroxidase activity], in Hypothalamus (PMID 36822302)
- the compound inhibits the reaction [Epirubicin results in decreased glutathione peroxidase activity], in Ovary (PMID 36822302)
- the compound inhibits the reaction [Epirubicin results in decreased glutathione peroxidase activity], in Uterus (PMID 36822302)
- the compound inhibits the reaction [Chlorpyrifos results in decreased glutathione transferase activity], in Testis (PMID 34678318)
- the compound inhibits the reaction [Chlorpyrifos results in decreased glutathione transferase activity], in Hypothalamus (PMID 34678318)
- the compound inhibits the reaction [Chlorpyrifos results in decreased glutathione transferase activity], in Epididymis (PMID 34678318)
- the compound inhibits the reaction [Epirubicin results in decreased glutathione transferase activity], in Hypothalamus (PMID 36822302)
- the compound inhibits the reaction [Epirubicin results in decreased glutathione transferase activity], in Ovary (PMID 36822302)
- the compound inhibits the reaction [Epirubicin results in decreased glutathione transferase activity], in Uterus (PMID 36822302)
- the compound inhibits the reaction [Chlorpyrifos results in decreased lactate dehydrogenase activity], in Testis (PMID 34678318)
- the compound inhibits the reaction [[Chlorpyrifos affects lipid catabolic process] which results in increased abundance of Malondialdehyde], in Hypothalamus (PMID 34678318)
- the compound inhibits the reaction [[Chlorpyrifos affects lipid catabolic process] which results in increased abundance of Malondialdehyde], in Epididymis (PMID 34678318)
- the compound inhibits the reaction [[Chlorpyrifos affects lipid catabolic process] which results in increased abundance of Malondialdehyde], in Testis (PMID 34678318)
- the compound inhibits the reaction [[Epirubicin results in increased lipid oxidation] which results in increased abundance of Malondialdehyde], in Hypothalamus (PMID 36822302)
- the compound inhibits the reaction [[Epirubicin results in increased lipid oxidation] which results in increased abundance of Malondialdehyde], in Ovary (PMID 36822302)
- the compound inhibits the reaction [[Epirubicin results in increased lipid oxidation] which results in increased abundance of Malondialdehyde], in Uterus (PMID 36822302)
- [Sodium Fluoride affects metabolic process] which results in increased abundance of the compound, in Serum (PMID 34089294)
- the compound inhibits the reaction [[Chlorpyrifos affects nitric oxide metabolic process] which results in increased abundance of Nitric Oxide], in Hypothalamus (PMID 34678318)
- the compound inhibits the reaction [[Chlorpyrifos affects nitric oxide metabolic process] which results in increased abundance of Nitric Oxide], in Epididymis (PMID 34678318)
- the compound inhibits the reaction [[Chlorpyrifos affects nitric oxide metabolic process] which results in increased abundance of Nitric Oxide], in Testis (PMID 34678318)
- the compound inhibits the reaction [[Epirubicin affects nitric oxide metabolic process] which results in increased abundance of Nitric Oxide], in Hypothalamus (PMID 36822302)
- the compound inhibits the reaction [[Epirubicin affects nitric oxide metabolic process] which results in increased abundance of Nitric Oxide], in Ovary (PMID 36822302)
- the compound inhibits the reaction [[Epirubicin affects nitric oxide metabolic process] which results in increased abundance of Nitric Oxide], in Uterus (PMID 36822302)
- the compound inhibits the reaction [[Epirubicin affects progesterone metabolic process] which results in increased abundance of Progesterone], in Serum (PMID 36822302)
- [Caffeine affects regulation of metabolic process] which results in decreased abundance of the compound, in Serum (PMID 31568846)
- the compound inhibits the reaction [APP protein results in increased response to oxidative stress], in Hippocampus, Neurons, Cells, Cultured (PMID 10419516)
- the compound inhibits the reaction [Hydrogen Peroxide results in increased response to oxidative stress], in Hippocampus, Neurons, Cells, Cultured (PMID 10419516)
- the compound inhibits the reaction [Chlorpyrifos results in decreased spermatogenesis], in Epididymis, Spermatozoa (PMID 34678318)
- the compound inhibits the reaction [[Chlorpyrifos results in decreased spermatogenesis] which affects sperm flagellum], in Epididymis, Sperm Tail (PMID 34678318)
- the compound inhibits the reaction [[Chlorpyrifos results in decreased spermatogenesis] which affects sperm head], in Epididymis, Sperm Head (PMID 34678318)
- the compound inhibits the reaction [[Chlorpyrifos results in decreased spermatogenesis] which affects sperm midpiece], in Epididymis, Sperm Midpiece (PMID 34678318)
- the compound inhibits the reaction [Chlorpyrifos results in decreased superoxide dismutase activity], in Hypothalamus (PMID 34678318)
- the compound inhibits the reaction [Chlorpyrifos results in decreased superoxide dismutase activity], in Epididymis (PMID 34678318)
- the compound inhibits the reaction [Chlorpyrifos results in decreased superoxide dismutase activity], in Testis (PMID 34678318)
- the compound inhibits the reaction [Epirubicin results in decreased superoxide dismutase activity], in Hypothalamus (PMID 36822302)
- the compound inhibits the reaction [Epirubicin results in decreased superoxide dismutase activity], in Ovary (PMID 36822302)
- the compound inhibits the reaction [Epirubicin results in decreased superoxide dismutase activity], in Uterus (PMID 36822302)
- the compound inhibits the reaction [[Chlorpyrifos affects testosterone biosynthetic process] which results in decreased abundance of Testosterone], in Serum (PMID 34678318)

Compound: 3-(indol-3-yl)propionic acid (MeSH C095446)
